deb1 regulon
Schizosaccharomyces pombe, Gene Ontology annotations (PomBase)

Regulator gene: SPAC1B1.01, DNA-binding transcription factor Deb1/Rdp1

Activated targets (1):
- rad51 (SPAC644.14c), RecA family recombinase RAD51: target of RNA polymerase II cis-regulatory region sequence-specific DNA binding, high-throughput direct assay, PMID 40015273; target of DNA-binding transcription activator activity, RNA polymerase II-specific, direct assay, PMID 11073995

Targets with no stated sign (141):
- byr3 (SPAC13D6.02c), translational activator, zf-CCHC type zinc finger protein: target of RNA polymerase II cis-regulatory region sequence-specific DNA binding, high-throughput direct assay, PMID 40015273
- ntr1 (SPAC1486.03c), RNA-binding splicing factor: target of RNA polymerase II cis-regulatory region sequence-specific DNA binding, high-throughput direct assay, PMID 40015273
- sfp1 (SPAC16.05c), transcription factor Sfp1: target of RNA polymerase II cis-regulatory region sequence-specific DNA binding, high-throughput direct assay, PMID 40015273
- SPOM_SPAC186.03 (SPAC186.03), L-asparaginase: target of RNA polymerase II cis-regulatory region sequence-specific DNA binding, high-throughput direct assay, PMID 40015273
- gdt1 (SPAC186.05c), GDT1-like protein: target of RNA polymerase II cis-regulatory region sequence-specific DNA binding, high-throughput direct assay, PMID 40015273
- SPOM_SPAC186.06 (SPAC186.06), isomerase: target of RNA polymerase II cis-regulatory region sequence-specific DNA binding, high-throughput direct assay, PMID 40015273
- imp4 (SPAC19A8.07c), U3 snoRNP-associated protein Imp4: target of RNA polymerase II cis-regulatory region sequence-specific DNA binding, high-throughput direct assay, PMID 40015273
- pas1 (SPAC19E9.03), cyclin Pas1: target of RNA polymerase II cis-regulatory region sequence-specific DNA binding, high-throughput direct assay, PMID 40015273
- vps28 (SPAC1B3.07c), ESCRT-I subunit protein VPS28: target of RNA polymerase II cis-regulatory region sequence-specific DNA binding, high-throughput direct assay, PMID 40015273
- SPOM_SPAC1B3.08 (SPAC1B3.08), uncharacterized protein: target of RNA polymerase II cis-regulatory region sequence-specific DNA binding, high-throughput direct assay, PMID 40015273
- noc202 (SPAC1B3.09c), Noc2-Noc3 complex subunit: target of RNA polymerase II cis-regulatory region sequence-specific DNA binding, high-throughput direct assay, PMID 40015273
- coa3 (SPAC1B3.21), Cytochrome c oxidase assembly factor Coa3: target of RNA polymerase II cis-regulatory region sequence-specific DNA binding, high-throughput direct assay, PMID 40015273
- erg4 (SPAC20G4.07c), C-24(28) sterol reductase Erg4: target of RNA polymerase II cis-regulatory region sequence-specific DNA binding, high-throughput direct assay, PMID 40015273
- pdc1 (SPAC20G4.08), protein pdc1: target of RNA polymerase II cis-regulatory region sequence-specific DNA binding, high-throughput direct assay, PMID 40015273
- pet3 (SPAC22E12.01), phosphoenolpyruvate transmembrane transporter Pet3: target of RNA polymerase II cis-regulatory region sequence-specific DNA binding, high-throughput direct assay, PMID 40015273
- SPOM_SPAC22E12.02 (SPAC22E12.02), splicing factor, WW domain -binding Rbm42: target of RNA polymerase II cis-regulatory region sequence-specific DNA binding, high-throughput direct assay, PMID 40015273
- gdi1 (SPAC22H10.12c), GDP dissociation inhibitor Gdi1: target of RNA polymerase II cis-regulatory region sequence-specific DNA binding, high-throughput direct assay, PMID 40015273
- bub3 (SPAC23H3.08c), mitotic spindle checkpoint WD repeat protein Bub3: target of RNA polymerase II cis-regulatory region sequence-specific DNA binding, high-throughput direct assay, PMID 40015273
- med9 (SPAC24C9.04), protein Med9: target of RNA polymerase II cis-regulatory region sequence-specific DNA binding, high-throughput direct assay, PMID 40015273
- cox8 (SPAC24C9.16c), cytochrome c oxidase subunit VIII: target of RNA polymerase II cis-regulatory region sequence-specific DNA binding, high-throughput direct assay, PMID 40015273
- his1 (SPAC25G10.05c), ATP phosphoribosyltransferase: target of RNA polymerase II cis-regulatory region sequence-specific DNA binding, high-throughput direct assay, PMID 40015273
- rps2801 (SPAC25G10.06), 40S ribosomal protein eS28: target of RNA polymerase II cis-regulatory region sequence-specific DNA binding, high-throughput direct assay, PMID 40015273
- Tf2-4 (SPAC26A3.13c), retrotransposable element/transposon Tf2-type: target of RNA polymerase II cis-regulatory region sequence-specific DNA binding, high-throughput direct assay, PMID 40015273
- pdt1 (SPAC27F1.08), Nramp family Mn(2+) transporter: target of RNA polymerase II cis-regulatory region sequence-specific DNA binding, high-throughput direct assay, PMID 40015273
- cam2 (SPAC29A4.05), myosin I light chain Cam2: target of RNA polymerase II cis-regulatory region sequence-specific DNA binding, high-throughput direct assay, PMID 40015273
- msy2 (SPAC2C4.17c), MS ion channel protein 2: target of RNA polymerase II cis-regulatory region sequence-specific DNA binding, high-throughput direct assay, PMID 40015273
- mis4 (SPAC31A2.05c), adherin Mis4: target of RNA polymerase II cis-regulatory region sequence-specific DNA binding, high-throughput direct assay, PMID 40015273
- atp25 (SPAC31A2.06), ATP synthase complex assembly protein atp25: target of RNA polymerase II cis-regulatory region sequence-specific DNA binding, high-throughput direct assay, PMID 40015273
- ucp6 (SPAC3F10.13), UBA domain protein Ucp6: target of RNA polymerase II cis-regulatory region sequence-specific DNA binding, high-throughput direct assay, PMID 40015273
- spd2 (SPAC3F10.19), ribonucleotide reductase (RNR) inhibitor family: target of RNA polymerase II cis-regulatory region sequence-specific DNA binding, high-throughput direct assay, PMID 40015273
- SPOM_SPAC4F10.16C (SPAC4F10.16c), P-type ATPase: target of RNA polymerase II cis-regulatory region sequence-specific DNA binding, high-throughput direct assay, PMID 40015273
- mfm2 (SPAC513.03), M-factor precursor Mfm2: target of RNA polymerase II cis-regulatory region sequence-specific DNA binding, high-throughput direct assay, PMID 40015273
- SPOM_SPAC513.04 (SPAC513.04), uncharacterized protein: target of RNA polymerase II cis-regulatory region sequence-specific DNA binding, high-throughput direct assay, PMID 40015273
- ams1 (SPAC513.05), alpha-mannosidase: target of RNA polymerase II cis-regulatory region sequence-specific DNA binding, high-throughput direct assay, PMID 40015273
- SPOM_SPAC607.02C (SPAC607.02c), uncharacterized protein: target of RNA polymerase II cis-regulatory region sequence-specific DNA binding, high-throughput direct assay, PMID 40015273
- snu13 (SPAC607.03c), U3 snoRNP-associated protein Snu13: target of RNA polymerase II cis-regulatory region sequence-specific DNA binding, high-throughput direct assay, PMID 40015273
- rpp101 (SPAC644.15), ribosomal protein P1: target of RNA polymerase II cis-regulatory region sequence-specific DNA binding, high-throughput direct assay, PMID 40015273
- rna15 (SPAC644.16), RNA-binding protein: target of RNA polymerase II cis-regulatory region sequence-specific DNA binding, high-throughput direct assay, PMID 40015273
- mus7 (SPAC6B12.02c), DNA repair protein Mus7/Mms22: target of RNA polymerase II cis-regulatory region sequence-specific DNA binding, high-throughput direct assay, PMID 40015273
- bit2 (SPAC6B12.03c), HbrB family protein involved in TOR signaling Bit2: target of RNA polymerase II cis-regulatory region sequence-specific DNA binding, high-throughput direct assay, PMID 40015273
- SPOM_SPAC6B12.14C (SPAC6B12.14c), uncharacterized protein: target of RNA polymerase II cis-regulatory region sequence-specific DNA binding, high-throughput direct assay, PMID 40015273
- alg3 (SPAC7D4.06c), dolichol-P-Man-dependent alpha(1-3) mannosyltransferase Alg3: target of RNA polymerase II cis-regulatory region sequence-specific DNA binding, high-throughput direct assay, PMID 40015273
- trx1 (SPAC7D4.07c), thioredoxin Trx1: target of RNA polymerase II cis-regulatory region sequence-specific DNA binding, high-throughput direct assay, PMID 40015273
- SPOM_SPAC7D4.08 (SPAC7D4.08), uncharacterized protein: target of RNA polymerase II cis-regulatory region sequence-specific DNA binding, high-throughput direct assay, PMID 40015273
- rmt1 (SPAC890.07c), protein arginine N-methyltransferase Rmt1: target of RNA polymerase II cis-regulatory region sequence-specific DNA binding, high-throughput direct assay, PMID 40015273
- rpl31 (SPAC890.08), 60S ribosomal protein eL31: target of RNA polymerase II cis-regulatory region sequence-specific DNA binding, high-throughput direct assay, PMID 40015273
- brr2 (SPAC9.03c), U5 snRNP complex subunit Brr2: target of RNA polymerase II cis-regulatory region sequence-specific DNA binding, high-throughput direct assay, PMID 40015273
- Tf2-1 (SPAC9.04), retrotransposable element/transposon Tf2-type: target of RNA polymerase II cis-regulatory region sequence-specific DNA binding, high-throughput direct assay, PMID 40015273
- thi9 (SPAC9.10), plasma membrane thiamine/proton high affinity transmembrane transporter Thi9: target of RNA polymerase II cis-regulatory region sequence-specific DNA binding, high-throughput direct assay, PMID 40015273
- SPOM_SPAC9E9.01 (SPAC9E9.01), uncharacterized protein: target of RNA polymerase II cis-regulatory region sequence-specific DNA binding, high-throughput direct assay, PMID 40015273
- uaf2 (SPAP8A3.06), U2 auxiliary factor small subunit Uaf2: target of RNA polymerase II cis-regulatory region sequence-specific DNA binding, high-throughput direct assay, PMID 40015273
- iec5 (SPAPB1E7.14), Ino80 complex subunit Iec5: target of RNA polymerase II cis-regulatory region sequence-specific DNA binding, high-throughput direct assay, PMID 40015273
- ppr10 (SPBC106.19), protein Ppr10: target of RNA polymerase II cis-regulatory region sequence-specific DNA binding, high-throughput direct assay, PMID 40015273
- vid27 (SPBC1685.14c), WD repeat protein, Vid27 family, conserved in fungi and plants: target of RNA polymerase II cis-regulatory region sequence-specific DNA binding, high-throughput direct assay, PMID 40015273
- vma9 (SPBC1685.16), V-type ATPase V0 subunit e: target of RNA polymerase II cis-regulatory region sequence-specific DNA binding, high-throughput direct assay, PMID 40015273
- SPOM_SPBC17A3.05C (SPBC17A3.05c), J domain-containing protein: target of RNA polymerase II cis-regulatory region sequence-specific DNA binding, high-throughput direct assay, PMID 40015273
- SPOM_SPBC17A3.06 (SPBC17A3.06), phosphoprotein phosphatase: target of RNA polymerase II cis-regulatory region sequence-specific DNA binding, high-throughput direct assay, PMID 40015273
- vps38 (SPBC18H10.19), phophatidylinositol 3-kinase complex subunit Vps38: target of RNA polymerase II cis-regulatory region sequence-specific DNA binding, high-throughput direct assay, PMID 40015273
- rps3002 (SPBC19G7.03c), 40S ribosomal protein eS30: target of RNA polymerase II cis-regulatory region sequence-specific DNA binding, high-throughput direct assay, PMID 40015273
- SPOM_SPBC19G7.04 (SPBC19G7.04), protein-DNA covalent cross-linking repair protein: target of RNA polymerase II cis-regulatory region sequence-specific DNA binding, high-throughput direct assay, PMID 40015273
- iws1 (SPBC19G7.16), transcription elongation factor complex subunit Iws1: target of RNA polymerase II cis-regulatory region sequence-specific DNA binding, high-throughput direct assay, PMID 40015273
- tom5 (SPBC19G7.19), TOM complex subunit Tom5: target of RNA polymerase II cis-regulatory region sequence-specific DNA binding, high-throughput direct assay, PMID 40015273
- gar1 (SPBC20F10.01), H/ACA snoRNP pseudouridylase subunit Gar1: target of RNA polymerase II cis-regulatory region sequence-specific DNA binding, high-throughput direct assay, PMID 40015273
- rkr1 (SPBC21D10.09c), ubiquitin-protein ligase E3: target of RNA polymerase II cis-regulatory region sequence-specific DNA binding, high-throughput direct assay, PMID 40015273
- bdc1 (SPBC21D10.10), bromodomain-containing protein 1: target of RNA polymerase II cis-regulatory region sequence-specific DNA binding, high-throughput direct assay, PMID 40015273
- coa6 (SPBC24C6.13), cytochrome c oxidase subunit VIb related protein: target of RNA polymerase II cis-regulatory region sequence-specific DNA binding, high-throughput direct assay, PMID 40015273
- trs1 (SPBC25H2.02), threonine--tRNA (Thr) ligase Trs1: target of RNA polymerase II cis-regulatory region sequence-specific DNA binding, high-throughput direct assay, PMID 40015273
- esf2 (SPBC28E12.05), U3 snoRNP-associated protein Esf2: target of RNA polymerase II cis-regulatory region sequence-specific DNA binding, high-throughput direct assay, PMID 40015273
- his7 (SPBC29A3.02c), phosphoribosyl-AMP cyclohydrolase/phosphoribosyl-ATP pyrophosphohydrolase His7: target of RNA polymerase II cis-regulatory region sequence-specific DNA binding, high-throughput direct assay, PMID 40015273
- tdh1 (SPBC32F12.11), glyceraldehyde-3-phosphate dehydrogenase Tdh1: target of RNA polymerase II cis-regulatory region sequence-specific DNA binding, high-throughput direct assay, PMID 40015273
- trz2 (SPBC3D6.03c), 3'-tRNA-processing endonuclease Trz2: target of RNA polymerase II cis-regulatory region sequence-specific DNA binding, high-throughput direct assay, PMID 40015273
- rps2501 (SPBC3D6.15), 40S ribosomal protein eS25: target of RNA polymerase II cis-regulatory region sequence-specific DNA binding, high-throughput direct assay, PMID 40015273
- mtx1 (SPBC409.19c), metaxin 1: target of RNA polymerase II cis-regulatory region sequence-specific DNA binding, high-throughput direct assay, PMID 40015273
- shr3 (SPBC409.20c), chaperone protein Shr3: target of RNA polymerase II cis-regulatory region sequence-specific DNA binding, high-throughput direct assay, PMID 40015273
- SPBC460.02c: target of RNA polymerase II cis-regulatory region sequence-specific DNA binding, high-throughput direct assay, PMID 40015273
- asn2 (SPBC4F6.11c), asparagine synthase: target of RNA polymerase II cis-regulatory region sequence-specific DNA binding, high-throughput direct assay, PMID 40015273
- pxl1 (SPBC4F6.12), paxillin-like protein Pxl1: target of RNA polymerase II cis-regulatory region sequence-specific DNA binding, high-throughput direct assay, PMID 40015273
- atg7 (SPBC6B1.05c), activating enzyme Atg7p: target of RNA polymerase II cis-regulatory region sequence-specific DNA binding, high-throughput direct assay, PMID 40015273
- rmt3 (SPBC8D2.10c), ribosomal protein arginine N-methyltransferase Rmt3: target of RNA polymerase II cis-regulatory region sequence-specific DNA binding, high-throughput direct assay, PMID 40015273
- apl2 (SPBC947.02), AP-1 adaptor complex beta subunit Apl2: target of RNA polymerase II cis-regulatory region sequence-specific DNA binding, high-throughput direct assay, PMID 40015273
- alp5 (SPBP23A10.08), chromatin-remodeling complex subunit Arp4: target of RNA polymerase II cis-regulatory region sequence-specific DNA binding, high-throughput direct assay, PMID 40015273
- sld5 (SPBP4H10.21c), GINS complex subunit Sld5: target of RNA polymerase II cis-regulatory region sequence-specific DNA binding, high-throughput direct assay, PMID 40015273
- grt1 (SPBPB8B6.04c), transcription factor Grt1: target of RNA polymerase II cis-regulatory region sequence-specific DNA binding, high-throughput direct assay, PMID 40015273
- dcr2 (SPCC1020.05), phosphoprotein phosphatase: target of RNA polymerase II cis-regulatory region sequence-specific DNA binding, high-throughput direct assay, PMID 40015273
- Tf2-12 (SPCC1020.14), retrotransposable element/transposon Tf2-type: target of RNA polymerase II cis-regulatory region sequence-specific DNA binding, high-throughput direct assay, PMID 40015273
- gcn3 (SPCC11E10.07c), translation initiation factor eIF2B alpha subunit Gcn3: target of RNA polymerase II cis-regulatory region sequence-specific DNA binding, high-throughput direct assay, PMID 40015273
- eaf1 (SPCC1223.10c), RNA polymerase II transcription elongation factor Eaf1: target of RNA polymerase II cis-regulatory region sequence-specific DNA binding, high-throughput direct assay, PMID 40015273
- fft2 (SPCC1235.05c), protein Fft2: target of RNA polymerase II cis-regulatory region sequence-specific DNA binding, high-throughput direct assay, PMID 40015273
- vma21 (SPCC1235.16), vacuolar H+-ATPase assembly protein Vma21: target of RNA polymerase II cis-regulatory region sequence-specific DNA binding, high-throughput direct assay, PMID 40015273
- pku70 (SPCC126.02c), Ku domain protein Pku70: target of RNA polymerase II cis-regulatory region sequence-specific DNA binding, high-throughput direct assay, PMID 40015273
- asr1 (SPCC126.07c), ubiquitin-protein ligase E3 Asr1: target of RNA polymerase II cis-regulatory region sequence-specific DNA binding, high-throughput direct assay, PMID 40015273
- SPOM_SPCC126.08C (SPCC126.08c), lectin family glycoprotein receptor: target of RNA polymerase II cis-regulatory region sequence-specific DNA binding, high-throughput direct assay, PMID 40015273
- zip2 (SPCC126.09), zinc transporter: target of RNA polymerase II cis-regulatory region sequence-specific DNA binding, high-throughput direct assay, PMID 40015273
- rpl2302 (SPCC1322.11), 60S ribosomal protein L23: target of RNA polymerase II cis-regulatory region sequence-specific DNA binding, high-throughput direct assay, PMID 40015273
- SPOM_SPCC1494.08C (SPCC1494.08c), uncharacterized protein: target of RNA polymerase II cis-regulatory region sequence-specific DNA binding, high-throughput direct assay, PMID 40015273
- wtf13 (SPCC162.04c), wtf meiotic drive antidote Wtf13;wtf meiotic drive poison Wtf13: target of RNA polymerase II cis-regulatory region sequence-specific DNA binding, high-throughput direct assay, PMID 40015273
- mug163 (SPCC1620.03), protein mug163: target of RNA polymerase II cis-regulatory region sequence-specific DNA binding, high-throughput direct assay, PMID 40015273
- SPOM_SPCC1620.06C (SPCC1620.06c), ribose-phosphate pyrophosphokinase: target of RNA polymerase II cis-regulatory region sequence-specific DNA binding, high-throughput direct assay, PMID 40015273
- lsc2 (SPCC1620.08), succinate-CoA ligase beta subunit Lsc2: target of RNA polymerase II cis-regulatory region sequence-specific DNA binding, high-throughput direct assay, PMID 40015273
- asp1 (SPCC1672.06c), inositol hexakisphosphate kinase/inositol pyrophosphate synthase: target of RNA polymerase II cis-regulatory region sequence-specific DNA binding, high-throughput direct assay, PMID 40015273
- taf6 (SPCC16C4.18c), TATA-binding protein-associated factor TAF6: target of RNA polymerase II cis-regulatory region sequence-specific DNA binding, high-throughput direct assay, PMID 40015273
- adg3 (SPCC18.01c), beta-glucosidase Adg3: target of RNA polymerase II cis-regulatory region sequence-specific DNA binding, high-throughput direct assay, PMID 40015273
- SPOM_SPCC18.02 (SPCC18.02), transporter: target of RNA polymerase II cis-regulatory region sequence-specific DNA binding, high-throughput direct assay, PMID 40015273
- nic1 (SPCC1884.02), plasma membrane NiCoT heavy metal ion transmembrane transporter Nic1: target of RNA polymerase II cis-regulatory region sequence-specific DNA binding, high-throughput direct assay, PMID 40015273
- SPOM_SPCC1919.04 (SPCC1919.04), uncharacterized protein: target of RNA polymerase II cis-regulatory region sequence-specific DNA binding, high-throughput direct assay, PMID 40015273
- SPOM_SPCC24B10.06 (SPCC24B10.06), uncharacterized protein: target of RNA polymerase II cis-regulatory region sequence-specific DNA binding, high-throughput direct assay, PMID 40015273
- SPOM_SPCC24B10.18 (SPCC24B10.18), uncharacterized protein: target of RNA polymerase II cis-regulatory region sequence-specific DNA binding, high-throughput direct assay, PMID 40015273
- SPOM_SPCC576.06C (SPCC576.06c), tyrosine--tRNA (Tyr) ligase: target of RNA polymerase II cis-regulatory region sequence-specific DNA binding, high-throughput direct assay, PMID 40015273
- rps2 (SPCC576.08c), 40S ribosomal protein uS5: target of RNA polymerase II cis-regulatory region sequence-specific DNA binding, high-throughput direct assay, PMID 40015273
- rps20 (SPCC576.09), 40S ribosomal protein uS10: target of RNA polymerase II cis-regulatory region sequence-specific DNA binding, high-throughput direct assay, PMID 40015273
- wtf15 (SPCC663.17), wtf element Wtf15: target of RNA polymerase II cis-regulatory region sequence-specific DNA binding, high-throughput direct assay, PMID 40015273
- gma12 (SPCC736.04c), Golgi alpha-1,2-galactosyltransferase Gma12: target of RNA polymerase II cis-regulatory region sequence-specific DNA binding, high-throughput direct assay, PMID 40015273
- wtf24 (SPCC830.02), pseudo: target of RNA polymerase II cis-regulatory region sequence-specific DNA binding, high-throughput direct assay, PMID 40015273
- elp2 (SPCC895.06), elongator complex subunit Elp2: target of RNA polymerase II cis-regulatory region sequence-specific DNA binding, high-throughput direct assay, PMID 40015273
- brl2 (SPCC970.10c), histone H2B-K119 ubiquitin ligase complex (HULC) subunit, ubiquitin-protein ligase E3 Brl2: target of RNA polymerase II cis-regulatory region sequence-specific DNA binding, high-throughput direct assay, PMID 40015273
- vps5 (SPCPJ732.01), retromer complex subunit Vps5: target of RNA polymerase II cis-regulatory region sequence-specific DNA binding, high-throughput direct assay, PMID 40015273
- meu3 (SPNCRNA.07), ncRNA: target of RNA polymerase II cis-regulatory region sequence-specific DNA binding, high-throughput direct assay, PMID 40015273
- SPOM_SPNCRNA.1032 (SPNCRNA.1032), ncRNA: target of RNA polymerase II cis-regulatory region sequence-specific DNA binding, high-throughput direct assay, PMID 40015273
- SPOM_SPNCRNA.1050 (SPNCRNA.1050), ncRNA: target of RNA polymerase II cis-regulatory region sequence-specific DNA binding, high-throughput direct assay, PMID 40015273
- SPOM_SPNCRNA.1236 (SPNCRNA.1236), ncRNA: target of RNA polymerase II cis-regulatory region sequence-specific DNA binding, high-throughput direct assay, PMID 40015273
- SPOM_SPNCRNA.1258 (SPNCRNA.1258), ncRNA: target of RNA polymerase II cis-regulatory region sequence-specific DNA binding, high-throughput direct assay, PMID 40015273
- SPOM_SPNCRNA.1262 (SPNCRNA.1262), ncRNA: target of RNA polymerase II cis-regulatory region sequence-specific DNA binding, high-throughput direct assay, PMID 40015273
- SPOM_SPNCRNA.1272 (SPNCRNA.1272), ncRNA: target of RNA polymerase II cis-regulatory region sequence-specific DNA binding, high-throughput direct assay, PMID 40015273
- SPOM_SPNCRNA.1287 (SPNCRNA.1287), ncRNA: target of RNA polymerase II cis-regulatory region sequence-specific DNA binding, high-throughput direct assay, PMID 40015273
- prl14 (SPNCRNA.14), ncRNA: target of RNA polymerase II cis-regulatory region sequence-specific DNA binding, high-throughput direct assay, PMID 40015273
- SPOM_SPNCRNA.1466 (SPNCRNA.1466), ncRNA: target of RNA polymerase II cis-regulatory region sequence-specific DNA binding, high-throughput direct assay, PMID 40015273
- SPOM_SPNCRNA.1506 (SPNCRNA.1506), ncRNA: target of RNA polymerase II cis-regulatory region sequence-specific DNA binding, high-throughput direct assay, PMID 40015273
- SPOM_SPNCRNA.1538 (SPNCRNA.1538), ncRNA: target of RNA polymerase II cis-regulatory region sequence-specific DNA binding, high-throughput direct assay, PMID 40015273
- SPOM_SPNCRNA.1694 (SPNCRNA.1694), ncRNA: target of RNA polymerase II cis-regulatory region sequence-specific DNA binding, high-throughput direct assay, PMID 40015273
- SPOM_SPNCRNA.171 (SPNCRNA.171), ncRNA: target of RNA polymerase II cis-regulatory region sequence-specific DNA binding, high-throughput direct assay, PMID 40015273
- SPOM_SPNCRNA.185 (SPNCRNA.185), ncRNA: target of RNA polymerase II cis-regulatory region sequence-specific DNA binding, high-throughput direct assay, PMID 40015273
- SPOM_SPNCRNA.189 (SPNCRNA.189), ncRNA: target of RNA polymerase II cis-regulatory region sequence-specific DNA binding, high-throughput direct assay, PMID 40015273
- SPOM_SPNCRNA.258 (SPNCRNA.258), ncRNA: target of RNA polymerase II cis-regulatory region sequence-specific DNA binding, high-throughput direct assay, PMID 40015273
- SPOM_SPNCRNA.280 (SPNCRNA.280), ncRNA: target of RNA polymerase II cis-regulatory region sequence-specific DNA binding, high-throughput direct assay, PMID 40015273
- SPOM_SPNCRNA.281 (SPNCRNA.281), ncRNA: target of RNA polymerase II cis-regulatory region sequence-specific DNA binding, high-throughput direct assay, PMID 40015273
- SPOM_SPNCRNA.286 (SPNCRNA.286), ncRNA: target of RNA polymerase II cis-regulatory region sequence-specific DNA binding, high-throughput direct assay, PMID 40015273
- SPNCRNA.5824: target of RNA polymerase II cis-regulatory region sequence-specific DNA binding, high-throughput direct assay, PMID 40015273
- SPOM_SPNCRNA.807 (SPNCRNA.807), ncRNA: target of RNA polymerase II cis-regulatory region sequence-specific DNA binding, high-throughput direct assay, PMID 40015273
- SPOM_SPNCRNA.855 (SPNCRNA.855), ncRNA: target of RNA polymerase II cis-regulatory region sequence-specific DNA binding, high-throughput direct assay, PMID 40015273
- SPOM_SPNCRNA.974 (SPNCRNA.974), ncRNA: target of RNA polymerase II cis-regulatory region sequence-specific DNA binding, high-throughput direct assay, PMID 40015273
- SPOM_SPRRNA.20 (SPRRNA.20), 5S ribosomal RNA: target of RNA polymerase II cis-regulatory region sequence-specific DNA binding, high-throughput direct assay, PMID 40015273
